MNXR184350: L-proline--[L-prolyl-carrier protein] ligase

Reaction: Peptidyl-Carrier-Protein-L-proline + diphosphate + AMP = L-proline + ATP + ACP
Not balanced or not checked.
EC numbers: 6.2.1.53 (L-proline--[L-prolyl-carrier protein] ligase)

The same reaction in each source database:
- ModelSEED rxn41986: ATP + L-Proline + ACP = PPi + AMP + Peptidyl-Carrier-Protein-L-proline
